Imidazoles
Mus musculus, Comparative Toxicogenomics Database, MeSH D007093

Imidazoles results in decreased activity of protein alternative form:
- Nr1i3 (PMID 21778469)

Interactions in context:
- Imidazoles inhibits the reaction [cobaltiprotoporphyrin results in increased activity of HMOX1 protein] (PMID 20338241)
- 1,4-bis(2-(3,5-dichloropyridyloxy))benzene inhibits the reaction [Imidazoles results in decreased activity of NR1I3 protein alternative form] (PMID 21778469)
- Imidazoles inhibits the reaction [1,4-bis(2-(3,5-dichloropyridyloxy))benzene results in increased activity of NR1I3 protein alternative form] (PMID 21778469)
